superpathway of CDP-glucose-derived O-antigen building blocks biosynthesis

14 reactions in ModelSEED biochemistry, ordered through shared intermediates.

1. CTP:alpha-D-glucose-1-phosphate cytidylyltransferase (rxn00702): CTP + H+ + Glucose-1-phosphate <=> PPi + CDP-glucose. EC 2.7.7.33; dG'0 0.2 +/- 0.2 kcal/mol (openTECR)
2. CDPglucose 4,6-hydro-lyase (rxn01750): CDP-glucose => H2O + CDP-4-dehydro-6-deoxy-D-glucose. EC 4.2.1.45
3. CDP-4-dehydro-3,6-dideoxy-D-glucose:NAD+ 3-oxydoreductase (rxn02432): H2O + NAD + CDP-4-dehydro-3,6-dideoxy-D-glucose <=> NADH + H+ + CDP-4-dehydro-6-deoxy-D-glucose. EC 1.17.1.1
4. CDP-4-dehydro-3,6-dideoxy-D-glucose:NADP+ 3-oxydoreductase (rxn02433): H2O + NADP + CDP-4-dehydro-3,6-dideoxy-D-glucose <=> NADPH + H+ + CDP-4-dehydro-6-deoxy-D-glucose. EC 1.17.1.1
5. R04265 (rxn02974): NADPH + H+ + CDP-4-dehydro-3,6-dideoxy-D-glucose <=> NADP + CDPparatose. EC 1.-.-.-, 1.1.1.342; dG'0 -2.1 +/- 0.6 kcal/mol (eQuilibrator)
6. CDP-3,6-dideoxy-D-glucose 2-epimerase (rxn02975): CDPparatose <=> CDPtyvelose. EC 5.1.3.10; dG'0 -0.2 +/- 0.0 kcal/mol (openTECR)
7. CDP-abequose:NADP+ 4-oxidoreductase (rxn13999): NADPH + H+ + CDP-4-dehydro-3,6-dideoxy-D-glucose <=> NADP + CDP-abequose. EC 1.1.1.-, 1.1.1.341, 4.2.1.-; dG'0 -2.2 +/- 0.4 kcal/mol (eQuilibrator)
8. CDP-4-dehydro-3,6-dideoxy-D-glucose 5-epimerase (rxn14203): CDP-4-dehydro-3,6-dideoxy-D-glucose <=> CDP-4-dehydro-3,6-dideoxy-D-glucose epimer. EC 5.1.3.-, 5.1.3.M5; dG'0 0.0 +/- 0.0 kcal/mol (eQuilibrator)
9. CDP-ascarylose:NAD+ 4-oxidoreductase (rxn14262): NADH + H+ + CDP-4-dehydro-3,6-dideoxy-D-glucose epimer <=> NAD + CDP-ascarylose. EC 1.1.1.-; dG'0 -2.2 +/- 0.4 kcal/mol (eQuilibrator)
10. CDP-ascarylose:NADP+ 4-oxidoreductase (rxn14378): NADPH + H+ + CDP-4-dehydro-3,6-dideoxy-D-glucose epimer <=> NADP + CDP-ascarylose. EC 1.1.1.-; dG'0 -2.2 +/- 0.4 kcal/mol (eQuilibrator)
11. cytidine diphosphate 4-keto-6-deoxy-D-glucose-3-dehydrogenase (rxn17146): H2O + CDP-4-dehydro-3,6-dideoxy-D-glucose + NAD-P-OR-NOP <=> H+ + CDP-4-dehydro-6-deoxy-D-glucose + NADH-P-OR-NOP. EC 1.17.1.1
12. RXN-9159.c (rxn25403): H+ + CDP-4-dehydro-3,6-dideoxy-D-glucose + NADH-P-OR-NOP <=> CDPparatose + NAD-P-OR-NOP
13. RXN-9159.c.metaexp.NAD_NADH (rxn37408): NADH + H+ + CDP-4-dehydro-3,6-dideoxy-D-glucose <=> NAD + CDPparatose. dG'0 -2.1 +/- 0.6 kcal/mol (eQuilibrator)
14. RXN-9161.c (rxn25405): H+ + CDP-4-dehydro-3,6-dideoxy-D-glucose epimer + NADH-P-OR-NOP <=> CDP-ascarylose + NAD-P-OR-NOP. EC 1.1.1.M47

Classes: CDP-sugar Biosynthesis; Sugar Nucleotide Biosynthesis; Sugar Biosynthesis; Carbohydrate Biosynthesis

Contains: CDP-4-dehydro-3,6-dideoxy-D-glucose biosynthesis; CDP-abequose biosynthesis; CDP-ascarylose biosynthesis; CDP-paratose biosynthesis; CDP-tyvelose biosynthesis